arotinolol
Rattus norvegicus, Comparative Toxicogenomics Database, MeSH C024523

Interactions in context:
- arotinolol promotes the reaction [Thyroxine results in decreased expression of CAT protein] (PMID 2575990)
